Reaction: H2O2 + 2 4-Hydroxybenzaldehyde <-> 2 H2O + 2 4-Formylphenoxy radical (SABIO-RK)

Armoracia rusticana: peroxidase (EC 1.11.1.7). Source: Differential substrate behaviour of phenol and aniline derivatives during oxidation by horseradish peroxidase: kinetic evidence for a two-step mechanism (PMID 15158733).
  4-Hydroxybenzaldehyde + H2O2 => 4-Formylphenoxy radical + H2O; rate law Ping Pong Uni-Uni Bi-Bi; pH 7; rate const. 231 ± 28 s^-1, concentration(unknown compound) 4e-10 to 1e-09 M, kcat 209 ± 18 s^-1, Km(4-Hydroxybenzaldehyde) 0.01045 ± 0.00126 M, Km(H2O2) 1.229e-05 ± 1.47e-06 M, rate const. 2e+04 ± 1700 M^-1 s^-1